Reaction: an L-alpha-amino acid (MNXM381) + 2-Oxo-9-methylthiononanoic acid (MNXM3822) = a 2-oxo acid + Pentahomomethionine (MNXM730737)
Not balanced or not checked.
Compounds:
- an L-alpha-amino acid (MNXM381; chebi:59869), C2H4NO2*, charge 0, SMILES [*][C@H]([NH3+])C(=O)[O-]
- 2-Oxo-9-methylthiononanoic acid (MNXM3822; chebi:80974), C10H18O3S, charge 0, SMILES CSCCCCCCCC(=O)C(=O)O
- a 2-oxo acid (named as in the source reaction)
- Pentahomomethionine (MNXM730737; keggC:C17229), C10H21NO2S, charge 0, SMILES CSCCCCCCC[C@@H](N)C(=O)O

The same reaction in each source database:
- KEGG: 2-Oxo-9-methylthiononanoic acid + L-Amino acid <=> Pentahomomethionine + 2-Oxo acid

Names: pentahomomethionine:2-oxo-acid aminotransferase
EC numbers: 2.6.1.-
Source identifiers: KEGG R08643
MetaNetX MNXR150363
